Equation: apo-[citrate lyase ACP] + 2'-(5''-triphospho-alpha-D-ribosyl)-3'-dephospho-CoA = holo-[citrate lyase ACP] + diphosphate
Left side:
- apo-[citrate lyase ACP]: GENERIC:10157; reactive part L-serine residue (CHEBI:29999)
- 2'-(5''-triphospho-alpha-D-ribosyl)-3'-dephospho-CoA [2'-(5-triphosphoribosyl)-3'-dephospho-CoA(6−)]: CHEBI:61378; formula C26H40N7O26P5S, charge -6; SMILES CC(C)(COP(=O)([O-])OP(=O)([O-])OC[C@H]1O[C@@H](n2cnc3c(N)ncnc32)[C@H](O[C@H]2O[C@H](COP(=O)([O-])OP(=O)([O-])OP(=O)([O-])[O-])[C@@H](O)[C@H]2O)[C@@H]1O)[C@@H](O)C(=O)NCCC(=O)NCCS
Right side:
- holo-[citrate lyase ACP]: GENERIC:10158; reactive part O-[2'-(5-phosphoribosyl)-3'-dephospho-CoA]-L-serine residue (CHEBI:82683)
- diphosphate [diphosphate(3−)]: CHEBI:33019; formula HO7P2, charge -3; SMILES O=P([O-])([O-])OP(=O)([O-])O
Reaction SMILES (left to right): *N[C@@H](CO)C(*)=O.CC(C)(COP(=O)([O-])OP(=O)([O-])OC[C@H]1O[C@@H](N2C=NC3=C2N=CN=C3N)[C@H](O[C@H]2O[C@H](COP(=O)([O-])OP(=O)([O-])OP(=O)([O-])[O-])[C@@H](O)[C@H]2O)[C@@H]1O)[C@@H](O)C(=O)NCCC(=O)NCCS>>*N[C@@H](COP(=O)([O-])OC[C@H]1O[C@H](O[C@@H]2[C@H](O)[C@@H](COP(=O)([O-])OP(=O)([O-])OCC(C)(C)[C@@H](O)C(=O)NCCC(=O)NCCS)O[C@H]2N2C=NC3=C2N=CN=C3N)[C@H](O)[C@@H]1O)C(*)=O.O=P([O-])([O-])OP(=O)([O-])O
Status: approved, chemically balanced.

Enzymes curated in Swiss-Prot (36 proteins, 36 organisms):
- Escherichia coli (strain K12): citX (P0A6G5; experimental; PMID:10924139, PMID:11042274)
- Citrobacter koseri (strain ATCC BAA-895 / CDC 4225-83 / SGSC4696): citX (A8AJJ1; by sequence model)
- Escherichia coli (strain 55989 / EAEC): citX (B7L8J7; by sequence model)
- Escherichia coli (strain ATCC 8739 / DSM 1576 / NBRC 3972 / NCIMB 8545 / WDCM 00012 / Crooks): citX (B1IYJ2; by sequence model)
- Escherichia coli (strain K12 / MC4100 / BW2952): citX (C4ZWA3; by sequence model)
- Escherichia coli (strain SE11): citX (B6I0S3; by sequence model)
- Escherichia coli (strain SMS-3-5 / SECEC): citX (B1LKK6; by sequence model)
- Escherichia coli (strain UTI89 / UPEC): citX (Q1REU8; by sequence model)
- Escherichia coli O127:H6 (strain E2348/69 / EPEC): citX (B7UKQ6; by sequence model)
- Escherichia coli O139:H28 (strain E24377A / ETEC): citX (A7ZJ00; by sequence model)
- Escherichia coli O157:H7: citX (P0A6G6)
- Escherichia coli O157:H7 (strain EC4115 / EHEC): citX (B5YPW2; by sequence model)
- Escherichia coli O17:K52:H18 (strain UMN026 / ExPEC): citX (B7N9M0; by sequence model)
- Escherichia coli O1:K1 / APEC: citX (A1A8P3; by sequence model)
- Escherichia coli O45:K1 (strain S88 / ExPEC): citX (B7MF27; by sequence model)
- Escherichia coli O6:H1 (strain CFT073 / ATCC 700928 / UPEC): citX (Q8FK03; by sequence model)
- Escherichia coli O6:K15:H31 (strain 536 / UPEC): citX (Q0TK58; by sequence model)
- Escherichia coli O7:K1 (strain IAI39 / ExPEC): citX (B7NLX4; by sequence model)
- Escherichia coli O8 (strain IAI1): citX (B7M4U6; by sequence model)
- Escherichia coli O81 (strain ED1a): citX (B7MRQ2; by sequence model)
- Escherichia coli O9:H4 (strain HS): citX (A7ZXP1; by sequence model)
- Haemophilus influenzae (strain ATCC 51907 / DSM 11121 / KW20 / Rd): citXG (P44458)
- Leuconostoc mesenteroides subsp. cremoris: citXG (O53080)
- Shigella boydii serotype 18 (strain CDC 3083-94 / BS512): citX (B2TTH7; by sequence model)
- Shigella flexneri serotype 5b (strain 8401): citX (Q0T702; by sequence model)
- Shigella sonnei (strain Ss046): citX (Q3Z4H9; by sequence model)
- Streptococcus pyogenes serotype M1: citX (P58160)
- Streptococcus pyogenes serotype M18 (strain MGAS8232): citX (Q8P0Z2; by sequence model)
- Streptococcus pyogenes serotype M3 (strain ATCC BAA-595 / MGAS315): citX (P0DA32; by sequence model)
- Streptococcus pyogenes serotype M3 (strain SSI-1): citX (P0DA33; by sequence model)
- Streptococcus pyogenes serotype M5 (strain Manfredo): citX (A2REE2; by sequence model)
- Streptococcus pyogenes serotype M6 (strain ATCC BAA-946 / MGAS10394): citX (Q5XC31; by sequence model)
- Vibrio cholerae serotype O1 (strain ATCC 39315 / El Tor Inaba N16961): citX (Q9KTT8)
- Vibrio cholerae serotype O1 (strain ATCC 39541 / Classical Ogawa 395 / O395): citX (A5F3C5; by sequence model)
- Vibrio cholerae serotype O1 (strain M66-2): citX (C3LT53; by sequence model)
- Weissella paramesenteroides (Leuconostoc paramesenteroides): citXG (Q9RLT3)

Literature: PMID:11042274, PMID:10924139

Enzyme classification: EC 2.7.7.61, citrate lyase holo-[acyl-carrier protein] synthase
Gene Ontology function: GO:0050519 holo-citrate lyase synthase activity
Cross-references: EcoCyc 2.7.7.61-RXN; MetaCyc 2.7.7.61-RXN; KEGG R10706
Rhea entry RHEA:16333.
